Subunit: CTPS2
Organism: Homo sapiens

Complexes listed under this subunit:
CTPS2 x2 [PDB; PDB:7mii, PDB:6pk4, PDB:7mh1, PDB:7mih, PDB:3ihl, PDB:6pk7]